A compound

Properties
- Formula: NH4Cl
- Exact mass: 53.0032
- Mol weight: 53.49

Name of this compound: Ammonium chloride
KEGG compound C12538

Comment
- Same as: D01139

Cross-references
- CAS: 12125-02-9
- PubChem: 582928
- ChEBI: 31206
